The (Bacillus Phage phi29) Portal Protein 6 (PPP6) Family (TC 1.W.6)
============================================================

Transporter Classification Database family. Class 1: Channels/Pores; subclass 1.W: . 10 transport systems.

1.W.6.1.1  The Bacillus phage phi29 (φ29) portal protein of 309 aas. It forms the portal vertex of the capsid (Ibarra et al. 2000Fu and Prevelige 2009; Grimes et al. 2011). This portal plays roles in head assembly, genome packaging, neck/tail attachment, and genome ejection. The portal protein multimerizes as a single ring-shaped homododecamer arranged around a central channel (Guasch et al. 2002, Grimes et al. 2011). It binds to the 6 packaging RNA molecules (pRNA), forming a double-ring structure which in turn binds to the ATPase gp16 hexamer, forming the active DNA-translocating motor (Xiao et al. 2005, Simpson et al. 2000). This complex is essential for the specificity of packaging from the left DNA end.
  Example: PPP of Bacillus phage phi29
  Substrates: deoxyribonucleic acid
  Protein: 10 (P04332) - Portal protein - Bacillus phage phi29 (Bacteriophage phi-29) - 1 TMS - Virion
  Structures: 1FOU, 1H5W, 1IJG, 1JNB, 6QX7, 6QYJ, 6QYM, 6QZ9, 6QZF

1.W.6.1.2  Uncharacterized protein of 358 aas
  Example: UP of Candidatus Melainabacteria bacterium (human gut metagenome)
  Protein: RAI09449.1 - hypothetical protein DKM23_08890 - Candidatus Melainabacteria bacterium

1.W.6.1.3  Capsid and scaffold protein of 344 aa
  Example: Capsid protein of Enterococcus phage vB_EfaP_Efmus1
  Protein: QBZ69517.1 - capsid and scaffold protein - Enterococcus phage vB_EfaP_Efmus1

1.W.6.2.1  Uncharacterized protein of 309 aas
  Example: UP of endosymbiont GvMRE
  Protein: WP_147409661 - WP_147409661.1 hypothetical protein - endosymbiont GvMRE of Glomus versiforme

1.W.6.2.2  Uncharacterized protein of 310 aas
  Example: UP of endosymbiont GvMRE of Glomus versiforme
  Protein: WP_147409878.1 - hypothetical protein - endosymbiont GvMRE of Glomus versiforme

1.W.6.3.1  Uncharacterized protein of 334 aas
  Example: UP of Mycoplasmataceae bacterium CE_OT135 (symbiont metagenome)
  Protein: KLL03333.1 - hypothetical protein MRECE_19c015 - Mycoplasmataceae bacterium CE_OT135

1.W.6.3.2  Uncharacterized protein of 306 aas
  Example: UP of endosymbiont DhMRE of Dentiscutata heterogama
  Protein: CFW92973.1 - protein of unknown function - endosymbiont DhMRE of Dentiscutata heterogama

1.W.6.3.3  Uncharacterized protein of 275 aas
  Example: UP of Terfezia boudieri
  Protein: RPB18017.1 - hypothetical protein L211DRAFT_883842 - Terfezia boudieri ATCC MYA-4762

1.W.6.4.1  Uncharacterized protein of 700 aas
  Example: UP of Pseudogymnoascus verrucosus
  Protein: XP_018126179.1 - hypothetical protein VE01_09594 - Pseudogymnoascus verrucosus - 1 TMS

1.W.6.4.2  Uncharacterized protein of 643 aas
  Example: UP of Kalmanozyma brasiliensis
  Protein: XP_016293174.1 - hypothetical protein PSEUBRA_SCAF18g04721 - Kalmanozyma brasiliensis GHG001 - 1 TMS